4-methyl-2-((2-methylbenzyl) amino)-1,3-thiazole-5-carboxylic acid
Rattus norvegicus, Comparative Toxicogenomics Database, MeSH C000628268

Interactions in context:
- 4-methyl-2-((2-methylbenzyl) amino)-1,3-thiazole-5-carboxylic acid inhibits the reaction [Streptozocin results in decreased activity of CAT protein] (PMID 29233026)
- 4-methyl-2-((2-methylbenzyl) amino)-1,3-thiazole-5-carboxylic acid inhibits the reaction [Streptozocin results in increased expression of IL6 protein] (PMID 29233026)
- 4-methyl-2-((2-methylbenzyl) amino)-1,3-thiazole-5-carboxylic acid inhibits the reaction [Streptozocin results in increased expression of INS1 protein] (PMID 29233026)
- 4-methyl-2-((2-methylbenzyl) amino)-1,3-thiazole-5-carboxylic acid inhibits the reaction [Streptozocin results in increased expression of TNF protein] (PMID 29233026)

Effects on cell and tissue processes:
- 4-methyl-2-((2-methylbenzyl) amino)-1,3-thiazole-5-carboxylic acid inhibits the reaction [[Streptozocin affects glutathione metabolic process] which results in decreased abundance of Glutathione], in Pancreas (PMID 29233026)
- 4-methyl-2-((2-methylbenzyl) amino)-1,3-thiazole-5-carboxylic acid inhibits the reaction [[Streptozocin affects lipid catabolic process] which results in increased abundance of Malondialdehyde], in Pancreas (PMID 29233026)
- 4-methyl-2-((2-methylbenzyl) amino)-1,3-thiazole-5-carboxylic acid inhibits the reaction [Streptozocin results in decreased superoxide dismutase activity], in Pancreas (PMID 29233026)
